Pathway: L-threonine degradation via oxydo-reductase pathway
Organism: Alteromonas mediterranea (strain DSM 17117 / CIP 110805 / LMG 28347 / Deep ecotype)

Class: Amino-acid degradation

Sub-pathway: glycine from L-threonine
Step 1 of 2: L-threonine 3-dehydrogenase, gene tdh (MADE_1000320), UniProt B4S298, EC 1.1.1.103
  L-threonine + NAD(+) = (2S)-2-amino-3-oxobutanoate + NADH + H(+) [RHEA:13161]
  Cofactors: Zn(2+)
  Location: Cytoplasm
  Function: Catalyzes the NAD(+)-dependent oxidation of L-threonine to 2-amino-3-ketobutyrate.
  Evidence for the pathway: by sequence model
